goitrin
Rattus norvegicus, Comparative Toxicogenomics Database, MeSH C004333

Goitrin results in increased expression of protein:
- Gsta2, Gstp1 (PMID 7532609)

Goitrin results in decreased expression of protein:
- Gstp1 (PMID 7532609)

Interactions in context:
- Triiodothyronine inhibits the reaction [goitrin results in increased expression of GSTA2 protein] (PMID 7532609)
- Triiodothyronine inhibits the reaction [goitrin results in increased expression of GSTP1 protein] (PMID 7532609)
